A KEGG ortholog group

Functional classification
KEGG Orthology (KO) > Brite Hierarchies > Protein families: genetic information processing > Messenger RNA biogenesis
KEGG Orthology (KO) > Brite Hierarchies > RNA family > Non-coding RNAs
Messenger RNA biogenesis > Prokaryotic type > Bacterial mRNA degradation factors > Other RNA degradation factors > Bacterial Small RNA Regulators
Non-coding RNAs > Other RNA > Unclassified

The ortholog described above: small regulatory RNA RybB
KEGG ortholog K18508
Symbol: rybB

Genes in model organisms
Escherichia coli K-12 MG1655: rybB

References
Nagamitsu H et al. Crucial roles of MicA and RybB as vital factors for sigma-dependent cell lysis in Escherichia coli long-term stationary phase. J Mol Microbiol Biotechnol 23:227-32 (2013) doi:10.1159/000350370
